Possible Homo sapiens genes, matched automatically to the figure's text: MAPK10, BRAF, MAPK9, MAP2K3, MAPK1, MAPK14, ARAF, MAPK13, MAPK8, MAPK11, MAPK3, MAP2K2, RAF1, MAP2K1, MAPK12, MAP2K7, MAP2K5, MAP2K4, MAP2K6

Caption: Schematic of the three-tiered MAPK cascades (Adapted from Luster et al. (2004).
Paper: Employing a Mechanistic Model for the MAPK Pathway to Examine the Impact of Cellular all or None Behavior on Overall Tissue Response. Nicholas S. Luke, et al. Dose Response. 2010;8(3):347-367. PMC2939690, FIGURE 1:
Pathway figure: The three-tiered MAPK cascades (Adapted from Luster et al
